Permethrin
Labeo rohita, Comparative Toxicogenomics Database, MeSH D026023

Permethrin results in decreased expression of protein:
- ALB (PMID 14675832)
